Organism: Homo sapiens
Source: iPTMnet

Substrates (phosphorylation sites) (184):
- ABCC1: T249 (SIGNOR); PMID 22695718
- ABCF1: S109 (SIGNOR); S140 (SIGNOR); PMID 17894550
- ACACA: S29 (HPRD); S66 (HPRD); PMID 18212344, 18452278, 18669648, 18691976, 18767875, 19413330, 19415658, 19651622, 19664994, 19664995, 20068231, 20166139 and 1 more
- AKT1 (AKT serine/threonine kinase 1): S129 (neXtProt); S129 (SIGNOR); PMID 15818404, 21735093
- AMPH: T350 (SIGNOR); T387 (SIGNOR); PMID 16945112
- ANP32B: T244 (SIGNOR); PMID 17178712, 19130553
- APEX1: S123 (HPRD); PMID 10023679
- AQP4: S276 (HPRD); S285 (HPRD); S316 (HPRD); S254 (HPRD); S263 (HPRD); S294 (HPRD); PMID 11742978
- ARNT: S77 (HPRD); S77 (SIGNOR); PMID 16129408, 18669648
- ARRB2: T382 (HPRD); PMID 11877451
- ASIC3: S5 (HPRD); PMID 9886053
- ATF1: S36 (HPRD); S36 (SIGNOR); S38 (SIGNOR); S41 (SIGNOR); S44 (SIGNOR); S63 (SIGNOR); PMID 18452278, 18669648, 9685505, 20730097, 8663317
- BID: S64 (HPRD); T59 (HPRD); S64 (SIGNOR); T59 (SIGNOR); PMID 11583622
- BRCA1: S1572 (HPRD); PMID 10403822
- C1R: S206 (HPRD); PMID 8635594
- CAPZA1: S9 (SIGNOR); PMID 15831458
- CARD9 (caspase recruitment domain family member 9): T531 (SIGNOR); T533 (SIGNOR); PMID 17936701
- CASP2 (caspase 2): S157 (SIGNOR); PMID 16193064
- CASQ2: S385 (HPRD); PMID 1985907
- CAV1: S88 (HPRD); PMID 8058322
- CAV2: S23 (SIGNOR); S36 (SIGNOR); PMID 12743374
- CBX1 (chromobox 1): T51 (SIGNOR); PMID 19657222
- CBX5: S11 (SIGNOR); S12 (SIGNOR); S13 (SIGNOR); S14 (SIGNOR); PMID 21245376
- CCAR2: T454 (SIGNOR); PMID 24962073
- CCNF: S621 (SIGNOR); PMID 29021214
- CD5: S482 (HPRD); S483 (HPRD); S485 (HPRD); S482 (SIGNOR); S483 (SIGNOR); S485 (SIGNOR); PMID 9834084
- CDC25B: S186 (HPRD); S187 (HPRD); S172 (HPRD); S173 (HPRD); PMID 12527891
- CDC25C: T236 (SIGNOR); PMID 15064744
- CDC27: S154 (SIGNOR); PMID 21209074
- CDC34: S203 (SIGNOR); S222 (SIGNOR); S231 (SIGNOR); S236 (SIGNOR); T233 (SIGNOR); PMID 11546811
- CDC37: S13 (HPRD); PMID 12930845, 15082798, 19413330, 20068231
- CDH1: S838 (HPRD); S847 (HPRD); S851 (HPRD); S853 (HPRD); PMID 10671552
- CDK1: S39 (HPRD); S39 (SIGNOR); PMID 1400350, 18691976, 15788687
- CFTR: S422 (SIGNOR); S511 (SIGNOR); T1471 (SIGNOR); PMID 21930781
- CLIP1: S1364 (SIGNOR); PMID 20664522
- CLTB: S11 (HPRD); S13 (HPRD); PMID 3128543, 2874131
- CORO1C: S463 (SIGNOR); PMID 22355754
- CREM: S110 (HPRD); T63 (HPRD); PMID 8404858
- CTDP1: S575 (HPRD); S740 (HPRD); S575 (SIGNOR); S740 (SIGNOR); PMID 12591939, 18669648, 19664994, 19664995
- CTNNA1 (catenin alpha 1): S641 (SIGNOR); PMID 19941816
- CTNNB1: S29 (HPRD); T102 (HPRD); T112 (HPRD); T393 (HPRD); S29 (SIGNOR); T102 (SIGNOR); T112 (SIGNOR); PMID 12432063, 12700239
- DAXX: S737 (SIGNOR); S739 (SIGNOR); PMID 21474068
- DDIT3 (DNA damage inducible transcript 3): S14 (HPRD); S15 (HPRD); S30 (HPRD); S31 (HPRD); S14 (SIGNOR); S15 (SIGNOR); S30 (SIGNOR); S31 (SIGNOR); PMID 12876286
- DEK: S32 (SIGNOR); PMID 15199154, 16809543
- EEF1B2: S106 (HPRD); S112 (HPRD); PMID 14729942, 15302935, 15345747, 17287340, 17693683, 18212344, 18452278, 18491316, 18669648, 19413330, 19415658, 19651622 and 7 more
- EEF1D (eukaryotic translation elongation factor 1 delta): S162 (SIGNOR); PMID 21936567
- EGR1: S378 (HPRD); T391 (HPRD); T526 (HPRD); PMID 8662759
- EIF2B5: S717 (HPRD); S718 (HPRD); S717 (SIGNOR); S718 (SIGNOR); PMID 11500362, 18669648
- EIF2S2: S2 (HPRD); S67 (HPRD); S2 (SIGNOR); S67 (SIGNOR); PMID 18452278, 18691976, 19651622, 20068231, 8024572, 18669648, 16225457
- EIF3J: S127 (SIGNOR); PMID 25887626
- EIF4EBP1: S112 (HPRD); S112 (SIGNOR); PMID 11146653, 12588975, 18212344, 9806882
- EIF4G2: S902 (SIGNOR); PMID 29530922
- EIF5: S174 (HPRD); S389 (HPRD); S390 (HPRD); S174 (SIGNOR); S389 (SIGNOR); S390 (SIGNOR); PMID 11861906, 17287340, 18452278, 18669648, 18691976, 19413330, 19415658, 19651622, 20068231, 18649047, 16227438
- ERH: S24 (HPRD); T18 (HPRD); PMID 9074495
- ESR1 (estrogen receptor 1): S282 (SIGNOR); S559 (SIGNOR); PMID 20043841
- EXOSC9: S392 (SIGNOR); S394 (SIGNOR); PMID 19217413
- F11R: S34 (HPRD); PMID 7646439
- F5: S692 (HPRD); PMID 19824718, 9525959
- FAF1: S289 (HPRD); S291 (HPRD); PMID 11378439, 11713579
- FKBP4: T143 (HPRD); PMID 9405642
- FOSB: S27 (SIGNOR); PMID 17241283
- G3BP1: S149 (SIGNOR); PMID 27920254
- GABRR1: S402 (HPRD); PMID 12175859
- GAP43: S202 (HPRD); S203 (HPRD); PMID 1828073
- GMFB: S53 (HPRD); PMID 7598724, 9030586
- GPI: S185 (HPRD); S185 (SIGNOR); PMID 11004567, 15637053
- GRIN2B: S1479 (SIGNOR); PMID 15537897
- GTF2A1: S280 (HPRD); S281 (HPRD); S316 (HPRD); S321 (HPRD); S241 (HPRD); S242 (HPRD); S277 (HPRD); S282 (HPRD); PMID 11278496, 18452278
- GTF2A1L: S356 (HPRD); S357 (HPRD); S418 (HPRD); S423 (HPRD); PMID 12107178
- GYS1: S10 (HPRD); S647 (HPRD); S652 (HPRD); S653 (HPRD); S698 (HPRD); S701 (HPRD); T713 (HPRD); PMID 2117608, 18669648, 19651622, 20068231
- HCLS1: T16 (HPRD); T23 (HPRD); T16 (SIGNOR); T23 (SIGNOR); PMID 10806407
- HDAC1: S421 (HPRD); S423 (HPRD); S421 (SIGNOR); S423 (SIGNOR); PMID 11602581, 17287340, 18452278, 18669648, 18767875, 19413330, 19415658, 19651622, 20068231, 20166139
- HDAC2: S394 (SIGNOR); S422 (SIGNOR); S424 (SIGNOR); PMID 12082111, 20388487
- HDAC3: S424 (HPRD); S424 (SIGNOR); PMID 15805470, 18452278
- HES6: S183 (HPRD); PMID 12972610
- HIF1A: T796 (HPRD); PMID 17382325
- HMGA1: S102 (HPRD); S103 (HPRD); S99 (HPRD); S88 (HPRD); S91 (HPRD); S92 (HPRD); PMID 18452278, 18491316, 19413330, 19415658, 19651622, 20068231, 20166139, 20187088, 2806554
- HMGN1: S7 (SIGNOR); S89 (SIGNOR); S8 (SIGNOR); S99 (SIGNOR); PMID 10739259
- HMOX2 (heme oxygenase 2): S79 (HPRD); PMID 14527438
- HNRNPC: S260 (HPRD); S247 (HPRD); S260 (SIGNOR); PMID 12564933, 17287340, 17693683, 18452278, 18669648, 18691976, 19413330, 19651622, 19664995, 20058876, 20068231, 20166139 and 1 more
- HOXB7: S133 (HPRD); T204 (HPRD); PMID 11290787
- HSF1: T142 (HPRD); PMID 12659875
- HSP90AA1: S231 (HPRD); S263 (HPRD); S353 (HPRD); S385 (HPRD); S231 (SIGNOR); S263 (SIGNOR); PMID 17287340, 18088087, 18452278, 18510355, 18767875, 19651622, 20068231, 20166139, 2492519, 18212344, 18669648, 18691976 and 4 more
- HSP90AB1: S226 (SIGNOR); S255 (SIGNOR); PMID 18591256
- HSPH1: S509 (HPRD); PMID 10772927, 12558502
- IFI16: S132 (HPRD); S132 (SIGNOR); PMID 11115400
- IGF2R (insulin like growth factor 2 receptor): S2409 (SIGNOR); S2484 (SIGNOR); PMID 8318012
- IGFBP3: S138 (HPRD); S140 (HPRD); S144 (HPRD); S146 (HPRD); S138 (SIGNOR); S140 (SIGNOR); PMID 10650937
- IKZF1: S101 (SIGNOR); S13 (SIGNOR); S295 (SIGNOR); S63 (SIGNOR); T23 (SIGNOR); PMID 21750978
- IL16: S743 (HPRD); S42 (HPRD); PMID 12450396
- IRS1: T502 (HPRD); PMID 8349691
- JUN: S249 (HPRD); T231 (HPRD); S249 (SIGNOR); T231 (SIGNOR); PMID 1516134, 19413330
- KIF1C: S1092 (HPRD); PMID 10559254, 18669648, 20068231
- L1CAM: S1181 (HPRD); S1177 (HPRD); PMID 8592152, 18452278, 18669648, 19651622, 20068231
- LGALS3: S12 (HPRD); S6 (HPRD); PMID 8253806, 10961987
- LIG1: S66 (HPRD); S66 (SIGNOR); PMID 10523317, 15302935, 17693683, 18452278, 18669648, 18767875, 19413330, 19415658, 19651622, 19664994, 19664995, 20058876 and 3 more
- MAPK9: S407 (SIGNOR); T404 (SIGNOR); PMID 11062067
- MAX: S11 (HPRD); S138 (HPRD); S140 (HPRD); S141 (HPRD); S142 (HPRD); S144 (HPRD); S2 (HPRD); S129 (HPRD); S131 (HPRD); S132 (HPRD); S133 (HPRD); S135 (HPRD); S11 (SIGNOR); S2 (SIGNOR); PMID 11535131, 19413330, 19651622, 20068231, 8247525, 18452278, 18691976, 9115440, 8018564
- MAZ: S460 (HPRD); S460 (SIGNOR); PMID 10448092
- MCM2: S13 (SIGNOR); PMID 16446360
- MDC1: S299 (SIGNOR); S376 (SIGNOR); T301 (SIGNOR); T378 (SIGNOR); T455 (SIGNOR); PMID 18678890
- MEF2C: S59 (HPRD); PMID 8663403
- MME: S6 (SIGNOR); PMID 20957047
- MS4A1: S231 (HPRD); S289 (HPRD); T250 (HPRD); S231 (SIGNOR); S289 (SIGNOR); T250 (SIGNOR); PMID 7678037
- MYB: S11 (HPRD); S12 (HPRD); PMID 11313925
- MYC: T73 (HPRD); PMID 18669648, 19651622, 20068231, 2663470
- MYCN: S261 (HPRD); S263 (HPRD); PMID 1425701
- MYF5: S133 (HPRD); S49 (HPRD); PMID 9461343
- MYH9: S1943 (SIGNOR); PMID 17567956, 18971378, 21316371, 22123909
- NFKBIA: S283 (HPRD); S288 (HPRD); S293 (HPRD); S32 (HPRD); S36 (HPRD); T291 (HPRD); S283 (SIGNOR); S288 (SIGNOR); S293 (SIGNOR); T291 (SIGNOR); PMID 8622692, 10398585
- NKX2-5: S164 (HPRD); PMID 9858576
- NOL3: T149 (HPRD); T149 (SIGNOR); PMID 12191471
- NPHP1: S121 (SIGNOR); S123 (SIGNOR); S126 (SIGNOR); PMID 16308564
- NR1H3: S198 (SIGNOR); PMID 18250151
- PACS1: S278 (HPRD); PMID 14633983, 16977309
- PDCD5: S119 (SIGNOR); PMID 19616514
- PDCL: S18 (SIGNOR); S19 (SIGNOR); S20 (SIGNOR); S25 (SIGNOR); PMID 16717095
- PGR: S81 (HPRD); PMID 7983041
- PIAS1: S466 (SIGNOR); S467 (SIGNOR); S468 (SIGNOR); PMID 19217413
- PIN4: S19 (SIGNOR); PMID 12860119
- PIP4K2A: S304 (SIGNOR); PMID 10508590
- PKD2: S812 (SIGNOR); PMID 14742446
- PML: S518 (SIGNOR); S565 (SIGNOR); PMID 16873060
- PPP1R1B: S102 (HPRD); S45 (HPRD); S66 (HPRD); S9 (HPRD); PMID 2557337
- PPP1R2: S121 (HPRD); S122 (HPRD); S87 (HPRD); S121 (SIGNOR); S122 (SIGNOR); PMID 17287340, 18088087, 18212344, 18491316, 19415658, 19651622, 20068231, 20166139, 8288648, 18767875, 18669648, 9405437
- PPP1R8: S204 (HPRD); T161 (HPRD); S62 (HPRD); T19 (HPRD); PMID 9407077
- PRPF3: T494 (SIGNOR); PMID 17932117
- PSEN2: S19 (HPRD); S330 (HPRD); S335 (HPRD); S7 (HPRD); S9 (HPRD); S329 (HPRD); S334 (HPRD); PMID 20068231, 8972483, 9558331, 9990034
- PSMA3: S243 (HPRD); PMID 18767875, 19415658, 19651622, 20068231, 8619999
- PTEN: S370 (HPRD); T366 (HPRD); S370 (SIGNOR); S380 (SIGNOR); S385 (SIGNOR); T382 (SIGNOR); T383 (SIGNOR); PMID 12297295, 21779440
- PTGES3: S113 (SIGNOR); S118 (SIGNOR); PMID 15040786
- PTPN1: S352 (HPRD); S378 (HPRD); S386 (HPRD); PMID 18691976, 20068231, 9600099, 8491187
- PTPRC: S1001 (SIGNOR); S1004 (SIGNOR); S1005 (SIGNOR); S1009 (SIGNOR); PMID 10066810
- RANGAP1: S358 (HPRD); S358 (SIGNOR); PMID 16428860, 18669648
- RELA: S543 (HPRD); S529 (SIGNOR); S543 (SIGNOR); PMID 10938077
- RGS19: S24 (HPRD); PMID 10760275, 10993892
- RIGI: S854 (SIGNOR); S855 (SIGNOR); T770 (SIGNOR); PMID 21068236
- RNF7: T10 (SIGNOR); PMID 12748192
- RRAD: S214 (HPRD); S257 (HPRD); S273 (HPRD); S290 (HPRD); PMID 9677319, 7876254
- RRN3: S170 (SIGNOR); S172 (SIGNOR); PMID 18559419
- SAT1: S146 (HPRD); S149 (HPRD); T10 (HPRD); PMID 8954982
- SEC63: S574 (SIGNOR); S576 (SIGNOR); S748 (SIGNOR); PMID 23287549
- SEPTIN2: S218 (SIGNOR); PMID 16857012
- SET: S9 (SIGNOR); PMID 23374587
- SHOX: S106 (HPRD); S106 (SIGNOR); PMID 16325853
- SIRT1: S659 (SIGNOR); S661 (SIGNOR); PMID 19236849
- SLBP: T61 (SIGNOR); PMID 18490441
- SLC18A2: S511 (HPRD); PMID 18088087, 9045708
- SLK: S347 (SIGNOR); S348 (SIGNOR); PMID 16837460
- SMC3: S1067 (SIGNOR); PMID 18442975
- SNAI1: S11 (SIGNOR); S92 (SIGNOR); PMID 19923321
- SNCA: S129 (HPRD); S129 (SIGNOR); S87 (SIGNOR); PMID 10617630, 10852916
- SP1: T579 (HPRD); T579 (SIGNOR); PMID 9153193
- SPIB: S129 (HPRD); S144 (HPRD); S146 (HPRD); S37 (HPRD); S129 (SIGNOR); S144 (SIGNOR); S146 (SIGNOR); S37 (SIGNOR); PMID 10618498
- SPP1: S148 (HPRD); PMID 8663267
- SPTBN1: S2110 (HPRD); T2159 (HPRD); S2110 (SIGNOR); T2159 (SIGNOR); PMID 17088250, 20068231, 18669648, 20166139
- SRF: S83 (HPRD); PMID 1740119, 18669648, 2046671
- SSB: S366 (SIGNOR); PMID 18257391
- SSRP1: S510 (HPRD); S657 (HPRD); S688 (HPRD); S510 (SIGNOR); S657 (SIGNOR); S688 (SIGNOR); PMID 15659405, 17287340, 19007248, 20068231
- STARD10: S284 (SIGNOR); PMID 17561512
- STMN1: S16 (HPRD); S63 (HPRD); PMID 16964243, 17287340, 17693683, 17924679, 18212344, 18452278, 18669648, 18767875, 19413330, 19415658, 19651622, 19664994 and 4 more
- STX1A: S14 (HPRD); S14 (SIGNOR); PMID 10844023, 18510355, 9930733, 11846792
- SUB1: S10 (HPRD); S12 (HPRD); S13 (HPRD); S15 (HPRD); S17 (HPRD); S19 (HPRD); S9 (HPRD); PMID 7809103, 18669648, 20068231, 19651622
- TCF7L2: S58 (HPRD); S59 (HPRD); S60 (HPRD); PMID 11711551, 18452278
- TCOF1: T210 (SIGNOR); PMID 25064736
- TELO2 (telomere maintenance 2): S487 (SIGNOR); S491 (SIGNOR); PMID 20864032, 23263282
- TERF1: T122 (SIGNOR); PMID 18347021
- TFAP2A: S429 (SIGNOR); PMID 21777522
- TLE1: S239 (SIGNOR); S253 (SIGNOR); PMID 15367661, 22354967
- TNFAIP1: S280 (SIGNOR); PMID 19851886
- TOP2A: S1377 (HPRD); S1469 (HPRD); S1525 (HPRD); T1343 (HPRD); S1377 (SIGNOR); S1525 (SIGNOR); T1343 (SIGNOR); PMID 16964243, 17287340, 18452278, 18669648, 18691976, 18767875, 19007248, 19651622, 19664994, 19664995, 19691289, 20058876 and 8 more
- TP53: S392 (HPRD); T155 (HPRD); T18 (HPRD); S392 (RLIMS-P); S392 (SIGNOR); PMID 10348343, 10747897, 10884347, 19413330, 12628923, 10951572, 11709713, 11883897, 7936649
- TSPY1: T300 (HPRD); PMID 16426576
- TTI1: S828 (SIGNOR); PMID 23263282
- TWIST1: S18 (SIGNOR); S20 (SIGNOR); PMID 21559372
- UBE2R2: S233 (HPRD); S233 (SIGNOR); PMID 12037680, 18669648
- VAMP4: S30 (HPRD); S30 (SIGNOR); PMID 14608369, 15345747, 18452278, 18578522, 18669648, 18691976, 19651622, 19664994, 20058876, 20068231, 20166139
- VDR: S208 (HPRD); S208 (SIGNOR); PMID 8622969, 17368182
- VTN: T69 (HPRD); T76 (HPRD); PMID 9733784
- WAS: S483 (HPRD); S484 (HPRD); S483 (SIGNOR); S484 (SIGNOR); PMID 12769847, 18088087
- WASF2: S482 (SIGNOR); S484 (SIGNOR); S488 (SIGNOR); S497 (SIGNOR); PMID 19012317
- XRCC1: S461 (HPRD); S475 (HPRD); S485 (HPRD); T519 (HPRD); S485 (SIGNOR); S518 (SIGNOR); T488 (SIGNOR); T519 (SIGNOR); T523 (SIGNOR); PMID 15066279, 18452278, 20471329, 15367657
- YWHAQ: S232 (SIGNOR); PMID 25862939
- YY1: S118 (SIGNOR); PMID 23226345

Enzyme: CSNK2A1 (casein kinase 2 alpha 1)
